Fomepizole
Rattus norvegicus, Comparative Toxicogenomics Database, MeSH D000077604

Fomepizole results in increased expression of protein:
- Cyp2e1 (PMID 3113478)
- Cyp4a1 (PMID 20116195)

Fomepizole results in increased activity of protein:
- Cyp2e1 (PMID 3782137)

Fomepizole results in decreased expression of mRNA:
- Il4 (PMID 20116195)

Interactions in context:
- Fomepizole inhibits the reaction [Ethanol results in increased expression of COL1A1 mRNA] (PMID 9540844)
- Fomepizole inhibits the reaction [Ethanol results in increased expression of CXCL2 mRNA] (PMID 20116195)
- Fomepizole promotes the reaction [CYP2E1 protein results in increased metabolism of methylformamide] (PMID 1538706)
- [Fomepizole results in decreased activity of CYP2E1 protein] which results in decreased uptake of vinyl fluoride (PMID 9073601)
- Fomepizole promotes the reaction [Ethanol results in increased expression of CYP4A1 protein] (PMID 20116195)
- Fomepizole inhibits the reaction [Caffeine promotes the reaction [allyl alcohol results in increased activity of GPT protein]] (PMID 11394713)
- Ethanol inhibits the reaction [Fomepizole results in decreased expression of IL4 mRNA] (PMID 20116195)
- Fomepizole inhibits the reaction [Ethanol results in decreased expression of IL4 mRNA] (PMID 20116195)
- Fomepizole inhibits the reaction [Ethanol results in increased expression of PDGFRB mRNA] (PMID 20116195)
- Fomepizole inhibits the reaction [Ethanol results in decreased activity of PPARA protein] (PMID 11022051)
- Fomepizole inhibits the reaction [allyl alcohol affects the localization of PRKCD protein] (PMID 12755590)
- Fomepizole inhibits the reaction [Ethanol results in increased expression of TNF mRNA] (PMID 20116195)
- Fomepizole inhibits the reaction [Ethanol results in increased expression of TRIB3 mRNA] (PMID 20116195)

Effects on cell and tissue processes:
- Fomepizole inhibits the reaction [2-methoxy ethyl acetate results in increased negative regulation of immune response] (PMID 1526376)
- Fomepizole inhibits the reaction [methyl cellosolve results in increased negative regulation of immune response] (PMID 1526376)
- Fomepizole inhibits the reaction [Ethanol results in increased protein modification process], in Liver, Cell Line, Tumor (PMID 28119953)
